Pathway figure: Immediate activation of chemosensory neuron gene expression by bacterial metabolites is selectively induced by distinct cyclic GMP-dependent pathways in Caenorhabditis elegans
Paper: Immediate activation of chemosensory neuron gene expression by bacterial metabolites is selectively induced by distinct cyclic GMP-dependent pathways in Caenorhabditis elegans. Jaeseok Park, et al. PLoS Genet. 2020 Aug;16(8):e1008505. PMC7416920, F5
Text mining of the figure suggests these Caenorhabditis elegans genes: gcy-12, daf-11, cng-2, tax-2, tax-4, gpa-3, gpa-2, egl-44, daf-7

Caption: A schematic describing the current model for the sensory transduction pathway in the ASJ neurons resulting in fast neuronal gene transcription in response to P. aeruginosa metabolite phenazine-1-carboxamide (PCN). The model highlights the role of canonical signal transduction pathway molecules as well the added role of the cGMP-dependent kinase EGL-4 as one of the two parallel pathways required for the induction of daf-7. Note that the activation of both pathways are required for the full induction of daf-7.
